Caption: Schematic of the S2‐PepAnalyst framework for SSPS identification and family classification. (a) Parallel feature extraction: An input protein sequence is processed independently by two protein language models (ESM‐2 and TAPE) to generate residue embeddings (https://liambai.com/protein‐representation). Each embedding is projected into a 2D image‐like representation and analysed by the GeoTop module to extract topological features. For each pathway, the original 2D projection is concatenated with its corresponding GeoTop features. (b) Adaptive selection and classification: A RL Agent dynamically selects the most informative concatenated representation from the two pathways (Li and Pearl 2022). This optimal n‐dimensional representation is classified by a LeNet‐5 CNN to predict whether the protein is an SSP (visualised in the bottom‐left panel). The prediction accuracy generates a classification reward to train the RL agent. Simultaneously, for family classification of the identified SSP, the GeoTop features are quantified using the Wasserstein distance from a topological target. Example SSP families are visualised in the bottom‐right panel, including post‐translationally modified peptides (e.g., with proline hydroxylation/glycosylation or tyrosine sulphation) and cysteine‐rich peptides with characteristic disulphide bridges
Paper: S2
‐PepAnalyst: A Web Tool for Predicting Plant Small Signalling Peptides. Kelly L. Vomo‐Donfack, et al. Plant Biotechnol J. 2026 May;24(5). PMC13110189, F1
Pathway figure: The S2‐PepAnalyst framework for SSPS identification and family classification
